MNXR184173: reaction in the MetaNetX namespace

Reaction: (+)-(R)-germacrene A + Reduced flavin + O2 = germacra-1(10),4,11(13)-trien-12-ol + Flavin + H2O
Not balanced or not checked.

The same reaction in each source database:
- ModelSEED rxn41665: O2 + (+)-Germacrene A + Reduced flavin = H2O + H+ + Flavin + Germacra-1(10),4,11(13)-trien-12-ol
